Reaction: Iron bound extracellular staphyloferrin A (MNXM1093257) = staphyloferrin A (MNXM1105062) + Fe(2+) (MNXM1370983)
Not balanced or not checked.

The same reaction in each source database:
- BiGG: Iron bound extracellular staphyloferrin A = Fe2+ mitochondria + Staphyloferrin A

Names: Staphyloferrin A Mediated Iron Acquisition

Source identifiers: BiGG SMIA1
MetaNetX MNXR162682
